MNXR164561: indole-3-carbonyl nitrile 4-hydroxylase

Reaction: a reduced flavin (MNXM728238) + O2 (MNXM735438) + indole-3-carbonyl nitrile (MNXM746686) = an oxidized flavin (MNXM729100) + 4-hydroxy-indole-3-carbonyl nitrile (MNXM746685) + H2O (WATER)
Not balanced or not checked.
Compounds:
- a reduced flavin (MNXM728238; chebi:62787), C12H11N4O2*, charge 0, SMILES [*]N1C2=CC(C)=C(C)C=C2NC2=C1NC(=O)NC2=O
- O2 (MNXM735438; chebi:15379), O2, charge 0, SMILES O=O
- indole-3-carbonyl nitrile (MNXM746686; chebi:142139), C10H6N2O, charge 0, SMILES N#CC(=O)C1=CNC2=CC=CC=C21
- an oxidized flavin (MNXM729100; chebi:60531), C12H8N4O2*, charge -1, SMILES [*]N1C2=CC(C)=C(C)C=C2N=C2C(=O)[N-]C(=O)N=C21
- 4-hydroxy-indole-3-carbonyl nitrile (MNXM746685; chebi:142138), C10H6N2O2, charge 0, SMILES N#CC(=O)C1=CNC2=CC=CC(O)=C21
- H2O (WATER; mnx:WATER), H2O, charge 0, SMILES [H]O[H]
EC numbers: 1.14.14.165 (indole-3-carbonyl nitrile 4-hydroxylase)

The same reaction in each source database:
- MetaCyc RXN-20040: indole-3-carbonyl nitrile + a reduced [NADPH-hemoprotein reductase] + dioxygen => 4-hydroxyindole-3-carbonyl nitrile + an oxidized [NADPH-hemoprotein reductase] + H2O
